Pathway figure: Autophagy: a multifaceted player in the fate of sperm
Paper: Autophagy: a multifaceted player in the fate of sperm. Mei Wang, et al. Hum Reprod Update. 2022 Mar-Apr;28(2):200-231. PMC8889000, F3
Automatic matches of the figure's words to Homo sapiens gene names (unchecked): GJA1, SPEF2, IFT20, ATG7, SIRT1, TBC1D20, RAB1B, PICK1, KIT, RHEB, RAC1, GOPC, NANOS2

Caption: Role of autophagy in spermatogenesis. (a) Role of mTORC1 in spermatogenesis. mTORC1, the main gate to autophagy, is crucial for spermatogonia stem cell (SCCs) proliferation, differentiation, meiotic progression, inactivation of sex chromosomes and spermiogenesis. Firstly, proliferation of SSCs requires phosphorylation of the mTORC1 component Raptor at Ser863. Secondly, conditional ablation of Raptor causes infertility due to meiotic arrest and impaired inactivation of sex chromosomes in the male germline. Thirdly, Rheb, a critical component for mTORC1 activation, is required for meiotic progression and spermiogenesis. Consistently, retinoic acid (RA), as a requisite driver of spermatogonia differentiation and entrance into meiosis, regulates the PI3K/AKT/mTOR pathway to induce Kit translation during spermatogonial differentiation. In addition, Nanos2, an RNA-binding protein, interacts with mRNP to repress mTORC1 signaling by trapping mTOR, providing a post-transcriptional buffering system for SSCs homeostasis. Apart from germ cells, mTOR also plays a pivotal role in Sertoli cells. The regulation of Sertoli cell proliferation by FSH requires the PI3K/AKT/mTORC1 pathway. Independent of the canonical Rheb/mTORC1 pathway, Raptor dominates Sertoli cell cytoskeletal organization and polarity by affecting cingulin expression and Rac1 activity. Consistently, mTOR regulates gap junction alpha-1 (GJA1) distribution in Sertoli cells and is essential for progression through the pachytene spermatocyte stage. Finally, mTORC1 regulates spermatogenesis by inhibiting autophagy initiation and autophagosome nucleation. (b) Role of autophagy in spermiogenesis. In terms of the role of autophagy in spermiogenesis, autophagy-related genes participate in acrosome biogenesis, flagella assembly, head shaping and the removal of cytoplasm from elongating spermatids. 1. Acrosome biogenesis. TBC1D20 facilitates autophagy flux by its RAB1B GAP function, and regulates the formation of acrosome, which is a LRO. Sirt1 regulates spermiogenesis by stimulating autophagy. I. The depletion of Sirt1 disrupts LC3 and ATG7 deacetylation, provoking the redistribution of LC3 from the nucleus to the cytoplasm. II. Golgi-derived vesicles fail to recruit LC3. And III. nucleus-associated acrosomal vesicles are unable to recruit GOPC and PICK1. ATG7 not only partially targets GOPC to control acrosome biogenesis, but also motivates LC3, which initiates autophagy. 2. Flagella assembly, head shaping, cytoplasm removal. ATG7 is required for spermatozoa flagella biogenesis and cytoplasm removal during spermiogenesis. IFT20, as a Golgi transport protein, contributes to the formation of autophagosome by delivering ATG16L, and lysosome biogenesis by regulating the post-Golgi transport of acid hydrolases. SPEF2 is elementary for microtubule-mediated transport in axonemal CP assembly and sperm head shaping. IFT20 interacts with SPEF2 to regulate the flagella. The autophagy-lysosome pathway regulates spermatid differentiation by degrading PDLIM1 to facilitate cytoskeleton organization. LRO, lysosome-related organelle; GOPC, Golgi-associated PDZ- and coiled-coil motif-containing protein; PDLIM1, PDZ and LIM domain 1; SPEF2, sperm flagellar 2.
